SZU-101
Mus musculus, Comparative Toxicogenomics Database, MeSH C000604281

SZU-101 results in increased expression of protein:
- Ifng, IL12, Il6, Tnf (PMID 25887995)

Effects on cell and tissue processes:
- SZU-101 results in increased defense response to virus, in Serum (PMID 27079946)
- SZU-101 results in increased immunoglobulin production involved in immunoglobulin-mediated immune response, in Serum (PMID 27079946)
- SZU-101 results in increased positive regulation of B cell activation, in Spleen, Lymphocytes (PMID 25887995)
- SZU-101 results in increased positive regulation of cytotoxic T cell differentiation, in Lymphocytes, Cells, Cultured (PMID 25887995)
- SZU-101 results in increased positive regulation of dendritic cell differentiation, in Spleen, Leukocytes (PMID 25887995)
- SZU-101 results in increased positive regulation of lymphocyte proliferation, in Serum (PMID 27079946)
- SZU-101 results in increased positive regulation of T cell activation, in Spleen, Lymphocytes (PMID 25887995)
- SZU-101 results in increased response to doxorubicin, in Lymphocytes, Cell Line, Tumor, Allografts (PMID 25887995)
